# Inosine-5'-monophosphate dehydrogenase 1 (gene IMPDH1, UniProt P20839, HMDBP00883, locus 7q31.3-q32); also called IMP dehydrogenase 1, IMPD 1, IMPDH 1, IMPDH-I

Organism: Homo sapiens
EC: 1.1.1.205
General function: Involved in catalytic activity
Specific function: Catalyzes the conversion of inosine 5'-phosphate (IMP) to xanthosine 5'-phosphate (XMP), the first committed and rate-limiting step in the de novo synthesis of guanine nucleotides, and therefore plays an important role in the regulation of cell growth. Could also have a single-stranded nucleic acid-binding activity and could play a role in RNA and/or DNA metabolism. It may also have a role in the development of malignancy and the growth progression of some tumors.
Domains: IMPDH (PF00478), CBS (PF00571)

## Reactions
reaction R01130 (experimental data)
reaction R08240 (experimental data)

## Pathways
Adenine phosphoribosyltransferase deficiency (APRT) (SMP00535); Adenosine Deaminase Deficiency (SMP00144); Adenylosuccinate Lyase Deficiency (SMP00167); AICA-Ribosiduria (SMP00168); Azathioprine Action Pathway (SMP00427); Drug metabolism - other enzymes (map00983); Gout or Kelley-Seegmiller Syndrome (SMP00365); Lesch-Nyhan Syndrome (LNS) (SMP00364); Mercaptopurine Action Pathway (SMP00428); Mercaptopurine Metabolism Pathway (SMP00609); Mitochondrial DNA depletion syndrome (SMP00536); Molybdenum Cofactor Deficiency (SMP00203); Mycophenolic Acid Metabolism Pathway (SMP00652); Myoadenylate deaminase deficiency (SMP00537); Purine metabolism (map00230); Purine metabolism (map00230); Purine Nucleoside Phosphorylase Deficiency (SMP00210); Thioguanine Action Pathway (SMP00430); Xanthine Dehydrogenase Deficiency (Xanthinuria) (SMP00220); Xanthinuria type I (SMP00512); Xanthinuria type II (SMP00513); XMP biosynthesis via de novo pathway

## Associated metabolites
NAD; NADH; Potassium; Mycophenolate mofetil (PMID 17139284, 17016423, 17463174, 17851563, 17713475, 11752352); Ribavirin (PMID 11752352, 16293677, 16152757, 16421290); Mycophenolic acid (PMID 16629948); Inosinic acid; Water; Xanthylic acid; Hydrogen Ion; 6-Thioinosine-5'-monophosphate; 6-Thioxanthine 5'-monophosphate

## Gene Ontology
Biological process: purine nucleobase metabolic process; purine ribonucleoside monophosphate biosynthetic process; GMP biosynthetic process; lymphocyte proliferation
Cellular component: cytosol; nucleus
Function: imp dehydrogenase activity; oxidoreductase activity, acting on the ch-oh group of donors, nad or nadp as acceptor; oxidoreductase activity, acting on ch-oh group of donors; catalytic activity; oxidoreductase activity
Molecular function: RNA binding; DNA binding; IMP dehydrogenase activity; metal ion binding
Process: oxidation reduction; metabolic process

## References
PMID 14702039, PMID 15489334, PMID 12690205, PMID 12853948, PMID 1969416, PMID 7763314, PMID 11875049, PMID 11875050